Curated chemical-gene interactions, Comparative Toxicogenomics Database
Organism: Rattus norvegicus

Interactions in context:
- ABCC2 protein results in increased secretion of the compound (PMID 9794919)
- Adenosine Triphosphate promotes the reaction [ABCC2 protein results in increased secretion of the compound] (PMID 9794919)
- Cyclosporine inhibits the reaction [ABCC2 protein results in increased secretion of the compound] (PMID 9794919)

Compound: Fluo-3 (MeSH C059715)
